RHEA:13405: agmatine N(4)-coumaroyltransferase

Enzyme classification: EC 2.3.1.64, agmatine N(4)-coumaroyltransferase
Equation: 4-coumaroyl-CoA + agmatine = N-(4-guanidinobutyl)-4-hydroxycinnamamide + CoA + H(+)
Left side:
- 4-coumaroyl-CoA [4-coumaroyl-CoA(4−)]: CHEBI:57355; formula C30H38N7O18P3S, charge -4; SMILES CC(C)(COP(=O)([O-])OP(=O)([O-])OC[C@H]1O[C@@H](n2cnc3c(N)ncnc32)[C@H](O)[C@@H]1OP(=O)([O-])[O-])[C@@H](O)C(=O)NCCC(=O)NCCSC(=O)C=Cc1ccc(O)cc1
- agmatine [agmatinium(2+)]: CHEBI:58145; formula C5H16N4, charge 2; SMILES NC(=[NH2+])NCCCC[NH3+]
Right side:
- N-(4-guanidinobutyl)-4-hydroxycinnamamide [p-coumaroylagmatine(1+)]: CHEBI:58644; formula C14H21N4O2, charge 1; SMILES NC(=[NH2+])NCCCCNC(=O)C=Cc1ccc(O)cc1
- CoA [coenzyme A(4−)]: CHEBI:57287; formula C21H32N7O16P3S, charge -4; SMILES CC(C)(COP(=O)([O-])OP(=O)([O-])OC[C@H]1O[C@@H](n2cnc3c(N)ncnc32)[C@H](O)[C@@H]1OP(=O)([O-])[O-])[C@@H](O)C(=O)NCCC(=O)NCCS
- H(+) [hydron]: CHEBI:15378; formula H, charge 1; SMILES [H+]
Reaction SMILES (left to right): CC(C)(COP(=O)([O-])OP(=O)([O-])OC[C@H]1O[C@@H](N2C=NC3=C2N=CN=C3N)[C@H](O)[C@@H]1OP(=O)([O-])[O-])[C@@H](O)C(=O)NCCC(=O)NCCSC(=O)C=CC1=CC=C(O)C=C1.NC(=[NH2+])NCCCC[NH3+]>>[H]C(=CC(=O)NCCCCNC(N)=[NH2+])C1=CC=C(O)C=C1.CC(C)(COP(=O)([O-])OP(=O)([O-])OC[C@H]1O[C@@H](N2C=NC3=C2N=CN=C3N)[C@H](O)[C@@H]1OP(=O)([O-])[O-])[C@@H](O)C(=O)NCCC(=O)NCCS.[H+]
Status: approved, chemically balanced.
Gene Ontology function: GO:0047634 agmatine N4-coumaroyltransferase activity
Cross-references: MetaCyc AGMATINE-N4-COUMAROYLTRANSFERASE-RXN; KEGG R01617
Comment: Published in "Agmatine coumaroyltransferase from barley seedlings." Bird C.R., Smith T.A. Phytochemistry 22:2401-2403(1983)

Enzymes curated in Swiss-Prot (3 proteins, 2 organisms):
- Arabidopsis thaliana (Mouse-ear cress): ACT, Agmatine coumaroyltransferase (Q9FNP9; experimental; PMID:19521717)
- Hordeum vulgare (Barley): ACT-1, Agmatine coumaroyltransferase-1 (A9ZPJ6; experimental; PMID:12582168); ACT-2, Agmatine coumaroyltransferase-2 (A9ZPJ7; experimental)

Literature: PMID:19521717, PMID:12582168
